Regulation of actin dynamics for phagocytic cup formation

Organism: Homo sapiens
Source: Reactome R-HSA-2029482

The actin cytoskeleton is fundamental for phagocytosis and members of the Rho family GTPases RAC and CDC42 are involved in actin cytoskeletal regulation leading to pseudopod extension. Active RAC and CDC42 exert their action through the members of WASP family proteins (WASP/N-WASP/WAVE) and ARP2/3 complex. Actin filaments move from the bottom toward the top of the phagocytic cup during pseudopod extension.
References, PMID: 15981459, 15452139, 17477841

Parent pathway: Fcgamma receptor (FCGR) dependent phagocytosis

Steps, following the curated links (steps without a link are placed after those that make their inputs):

Step 1: Recruitment of VAV1 to p-6Y-SYK
Reaction: PIP3 [plasma membrane] + clustered IgG-Ag:p-FCGRs:p-6Y-SYK [plasma membrane] + VAV1,2,3 [cytosol] => clustered IgG-Ag:p-FCGRs:p-6Y-SYK:VAV [plasma membrane]
VAV family members are cytoplasmic guanine nucleotide exchange factors (GEFs) for Rho-family GTPases (RAC, RHO and CDC42). VAV1 is found predominantly in hematopoietic cells, whereas VAV2 and VAV3 are more broadly expressed. VAV proteins link the cell surface receptors like FCGR to the intracellular Rho GTPases and the actin cytoskeleton during phagocytosis (Hall et al 2006). Experiments using two-hybrid system suggest that VAV1 with its SH2 domain directly binds to the phosphorylated Y342 of SYK (Deckert et al. 1996). VAV proteins are also recruited to membrane through their PH domain by binding PI(3,4,5)P3 produced by PI3K.
Where:
  PIP3 = 1-phosphatidyl-1D-myo-inositol 3,4,5-trisphosphate(7-)
  clustered IgG-Ag:p-FCGRs:p-6Y-SYK = complex of clustered IgG-Ag:p-FCGRs, p-6Y-SYK
  clustered IgG-Ag:p-FCGRs = complex of Antigen:IgG, p-FCGRs
  Antigen:IgG = complex of IgG, Antigen
  IgG = complex of 2 Ig Antibody Light Chain, 2 IgG Heavy Chain
  Ig Antibody Light Chain = any of Ig Kappa, Ig Lambda
  Ig Kappa = complex of Ig Kappa Light Chain V Region, IGKC
  Ig Kappa Light Chain V Region = any of IGKV4-1, IGKV1-5, IGLV(23-?), IGKV A18 (IGKV2-29), Ig kappa chain V region EV15 (IGKV5-2), Ig kappa chain V-I region AG (IGKV1D-33), Ig kappa chain V-I region AU (IGKV1D-33), Ig kappa chain V-I region BAN (IGKV1-16), Ig kappa chain V-I region DEE (IGKV1D-39), Ig kappa chain V-I region Daudi (IGKV1D-39), Ig kappa chain V-I region Gal (IGKV1-17), Ig kappa chain V-I region HK101 (IGKV1D-16), Ig kappa chain V-I region Wes (IGKV1D-12), Ig kappa chain V-II region Cum (IGKV2D-40), Ig kappa chain V-II region FR (IGKV2D-28), Ig kappa chain V-II region RPMI 6410 (IGKV2-30), Ig kappa chain V-III region B6 (IGKV3-20), Ig kappa chain V-III region POM (IGKV3-15), Ig kappa chain V-III region VG (IGKV3-11), IGHV1-2, IGKV1-12, IGKV2-28 (IGKV2D-28), IGKV2D-30, IGKV3D-20
  Ig Lambda = complex of Ig Lambda C region, Ig Lambda Light Chain V Region
  Ig Lambda C region = any of IGLC1, IGLC2, IGLC3, IGLC6, IGLC7
  Ig Lambda Light Chain V Region = any of IGLV8-61(1-?), IGLV4-3, IGLV1-36(1-?), IGLV2-18(1-?), IGLV2-33(1-?), IGLV3-16(1-?), IGLV5-37(1-?), IGLV1-40(1-?), IGLV1-44(1-?), IGLV3-22(1-?), IGLV7-43(1-?), IGLV5-45(1-?), IGLV4-60(1-?), IGLV10-54(1-?), IGLV2-11(1-?), IGLV2-23(1-?), IGLV3-25(1-?), IGLV3-27(1-?), IGLV3-12(1-?), IGLV7-46(1-?), IGLV11-55(1-?), IGLV4-69(1-?), Ig lambda chain V region 4A (IGLV7-43), Ig lambda chain V-I region HA (IGLV1-47), Ig lambda chain V-I region NEW (IGLV1-51), Ig lambda chain V-I region NEWM (IGLV1-40), Ig lambda chain V-I region VOR (IGLV1-44), Ig lambda chain V-II region BOH (IGLV2-11), Ig lambda chain V-II region MGC (IGLV2-8), Ig lambda chain V-II region NEI (IGLV2-23), Ig lambda chain V-II region TOG (IGLV2-14), Ig lambda chain V-III region LOI (IGLV3-21), Ig lambda chain V-III region SH (IGLV3-19), Ig lambda chain V-IV region Bau (IGLV3-1), Ig lambda chain V-IV region Hil (IGLV3-25), Ig lambda chain V-IV region Kern (IGLV3-27), Ig lambda chain V-VI region AR (IGLV6-57)
  IgG Heavy Chain = complex of Ig Heavy Chain V Region, IgG C region
  Ig Heavy Chain V Region = any of IgH heavy chain V-III region VH26 precursor (IGHV3-23), IGHV7-81(1-?), IGHV(1-?), Ig heavy chain V-I region EU (IGHV1-69), Ig heavy chain V-I region HG3 (IGHV1-46), Ig heavy chain V-II region MCE (IGHV2-5), Ig heavy chain V-II region NEWM (IGHV4-59), Ig heavy chain V-II region OU (IGHV2-70), Ig heavy chain V-II region WAH (IGHV4-39), Ig heavy chain V-III region BRO (IGHV3-13), Ig heavy chain V-III region BUT (IGHV3-53), Ig heavy chain V-III region CAM (IGHV3-30), Ig heavy chain V-III region DOB (IGHV3-9), Ig heavy chain V-III region JON (IGHV3-7), Ig heavy chain V-III region KOL (IGHV3-33), Ig heavy chain V-III region TRO (IGHV3-11), Ig heavy chain V-III region WEA (IGHV3-48), Ig heavy chain V-II region ARH-77 (IGHV4-34), IGHV1-2
  IgG C region = any of IGHG1, IGHG2, IGHG3, IGHG4
  p-FCGRs = any of FCGRIA:p-Y160,Y171-CD3G dimer, FCGRIIIA:p-2Y-CD3G/p-6Y-CD3Z dimers, p-Y288,Y304-FCGR2A
  FCGRIA:p-Y160,Y171-CD3G dimer = complex of FCGR1A, p-Y160,Y171-CD3G dimer
  p-Y160,Y171-CD3G dimer = complex of 2 p-Y160,Y171-CD3G
  p-Y160,Y171-CD3G: with O4'-phospho-L-tyrosine at 160, O4'-phospho-L-tyrosine at 171
  FCGRIIIA:p-2Y-CD3G/p-6Y-CD3Z dimers = complex of FCGR3A, p-CD3 dimers
  p-CD3 dimers = any of p-Y160,Y171-CD3G dimer, p-Y160,Y171-CD3G:p-6Y-CD3Z, p-6Y-CD247 dimer
  p-Y160,Y171-CD3G:p-6Y-CD3Z = complex of p-6Y-CD247, p-Y160,Y171-CD3G
  p-6Y-CD247: with O4'-phospho-L-tyrosine at 72, O4'-phospho-L-tyrosine at 83, O4'-phospho-L-tyrosine at 111, O4'-phospho-L-tyrosine at 123, O4'-phospho-L-tyrosine at 142, O4'-phospho-L-tyrosine at 153
  p-6Y-CD247 dimer = complex of 2 p-6Y-CD247
  p-Y288,Y304-FCGR2A: with O4'-phospho-L-tyrosine at 288, O4'-phospho-L-tyrosine at 304
  p-6Y-SYK: with O4'-phospho-L-tyrosine at 348, O4'-phospho-L-tyrosine at 352, O4'-phospho-L-tyrosine at 525, O4'-phospho-L-tyrosine at 526, O4'-phospho-L-tyrosine at 131, O4'-phospho-L-tyrosine at 323
  VAV1,2,3 = any of VAV1, VAV2, VAV3
  clustered IgG-Ag:p-FCGRs:p-6Y-SYK:VAV = complex of PIP3, clustered IgG-Ag:p-FCGRs:p-6Y-SYK, VAV1,2,3
References, PMID: 16546099, 8986718
Follows, from another pathway: Phosphorylation of SYK attached to FCGR3A by Src kinases (in FCGR3A-mediated phagocytosis); Phosphorylation of SYK by Src kinases (in FCGR activation)

Step 2: Phosphorylation of VAV
Reaction: clustered IgG-Ag:p-FCGRs:p-6Y-SYK:VAV [plasma membrane] + ATP [cytosol] => clustered IgG-Ag:p-FCGRs:p-6Y-SYK:p-VAV [plasma membrane] + ADP [cytosol]
Enzyme or catalyst: clustered IgG-Ag:p-FCGRs:p-6Y-SYK [plasma membrane], protein tyrosine kinase activity (active unit: p-6Y-SYK) (EC 2.7.10.2)
VAV proteins exist in an auto-inhibitory state folded in such a way as to inhibit the GEF activity of its DH domain. This folding is mediated through binding of tyrosines in the acidic domain to the DH domain and through binding of the CH domain to the C1 region. Activation of VAV may involve at least three different events to relieve this auto-inhibition. Phosphorylation of the tyrosines in the acidic domain causes them to be displaced from the DH domain, binding of a ligand to the CH domain may cause it to release the C1 domain and binding of PIP3 to PH domain may alter its conformation. VAV1 is phosphorylated on Y174 in the acidic domain, and this is mediated by Syk and Src-family tyrosine kinases. Once activated, VAV1 is then involved in the activation of RAC and CDC42 downstream of FCGR.
Where:
  clustered IgG-Ag:p-FCGRs:p-6Y-SYK:p-VAV = complex of clustered IgG-Ag:p-FCGRs:p-6Y-SYK, p-VAV family
  p-VAV family = any of p-Y174-VAV1, p-Y172-VAV2, p-Y173-VAV3
  p-Y174-VAV1: with O4'-phospho-L-tyrosine at 174
  p-Y172-VAV2: with O4'-phospho-L-tyrosine at 172
  p-Y173-VAV3: with O4'-phospho-L-tyrosine at 173
References, PMID: 12670394, 8809042
Next: step 3

Step 3: Activation of RAC1 by VAV
Reaction: GTP [cytosol] + RAC1:GDP [plasma membrane] => RAC1:GTP [plasma membrane] + GDP [cytosol]
Enzyme or catalyst: clustered IgG-Ag:p-FCGRs:p-6Y-SYK:p-VAV [plasma membrane], guanyl-nucleotide exchange factor activity (active unit: p-VAV family)
The organized movements of membranes and the actin cytoskeleton are coordinated in phagocytosis by small GTPases of the Rho family. Specifically, RAC1 and CDC42 are known to be stimulated upon engagement of FCGR and are essential for the extension of the pseudopods that surround and engulf the phagocytic particle (Scott et al 2005). RAC1 is known to regulate actin dynamics. It is active throughout the phagocytic cup and activated RAC1 is necessary to assemble F actin. However, closing the phagocytic cup requires RAC1 to be deactivated (Naakaya et al 2007). Deletion of RAC1 prevents FCGR mediated phagocytosis (Hall et al 2006). RAC1 activation involves transition from an inactive GDP bound to an active GTP bound state catalysed by guanine exchanges factors (GEFs). VAV has been implicated in the activation of RAC1 (Patel et al 2002).
Where:
  RAC1:GDP = complex of GDP, RAC1
  RAC1:GTP = complex of GTP, RAC1
References, PMID: 18591655, 15809313, 8990121, 11950933, 15169870, 16546099
Follows, from another pathway: p-6Y-SYK phosphorylates VAV1,2,3 (in FCGR3A-mediated phagocytosis)

Step 4: An unknown GEF exchanges GTP for GDP on CDC42:GDP
Reaction: CDC42:GDP [cytosol] + GTP [cytosol] => CDC42-GTP [plasma membrane] + GDP [cytosol]
Enzyme or catalyst: Unknown GEF [cytosol], guanyl-nucleotide exchange factor activity
FCGR mediated phagocytosis requires CDC42 to stimulate actin polymerization, generating the force for phagocytic cup protrusion or pseudopod extension. CDC42 activation is restricted at the advancing edge of the phagocytic cup, where actin is concentrated, and is deactivated at the base of the phagocytic cup (Beemiller et al 2010). The mechanism behind the recruitment and activation of CDC42 during FCGR phagocytosis is unknown. VAV regulates the activation of RAC1 but not CDC42 and the GEF responsible for CDC42 activation during FCGR-mediated phagocytosis remains unidentified (Adam et al 2004, Patel et al 2002).
Where:
  CDC42:GDP = complex of CDC42, GDP
  CDC42-GTP = complex of GTP, CDC42
References, PMID: 9799231, 19955216, 11950933, 15169870
Next: step 8, step 5
Leads on, in another pathway, to: PtdIns(4,5)P2 binds WASP, N-WASP (in FCGR3A-mediated phagocytosis)

Step 5: Activation of WASP and N-WASP by CDC42
Reaction: CDC42-GTP [plasma membrane] + WASP/N-WASP [cytosol] + PIP2 [plasma membrane] => CDC42:GTP:WASP/N-WASP [plasma membrane]
Wiskott-Aldrich syndrome protein (WASP) and Neural-WASP (N-WASP, WASL) proteins are scaffolds that transduce signals from cell surface receptors to the activation of the ARP2/3 complex and actin polymerization. WASP and N-WASP possess a central GTPase binding domain (GBD) and an NH2-terminal WASP homology domain 1 (WH1) followed by a basic region (B), and a C-terminal VCA region that contains: a V domain (verprolin homology/WASP homology 2), a C domain (connecting), and an A motif (acidic). The VCA region is responsible for binding to and activating the ARP2/3 complex (Bompard & Caron 2004, Callebaut et al 1998). Under resting conditions, WASP and N-WASP are maintained in an autoinhibited state via interaction of the GBD and the VCA domains. This prevents access of the ARP2/3 complex and G-actin to the VCA region. Activated CDC42 binds to the GBD region of WASPs and this interaction releases the VCA region from autoinhibition, enabling binding of the ARP2/3 complex and stimulating actin polymerization (Kim et al 2000, Park & Cox 2009). Phosphoinositides (PtdIns(4,5)P2) interact with the basic (B) region in WASPs and this interaction is important for activation of the WASPs and the ARP2/3 complex (Higgs & Pollard 2000).
Where:
  WASP/N-WASP = any of WAS, WASL
  PIP2 = 1-phosphatidyl-1D-myo-inositol 4,5-bisphosphate(5-)
  CDC42:GTP:WASP/N-WASP = complex of CDC42-GTP, WASP/N-WASP, PIP2
References, PMID: 19741094, 9883880, 10724160, 15452139, 10219243, 10995437
Next: step 6

Step 6: WIP binds WASP,N-WASP, activating them
Reaction: CDC42:GTP:WASP/N-WASP [plasma membrane] + WIP family proteins [cytosol] + SH3 domain proteins [cytosol] => CDC42:GTP:WASP/N-WASP:WIP:SH3 proteins [plasma membrane]
WASP interacting proteins (WIP) family includes WIPF1 (WIP), WIPF2 (WIRE,WICH) and WIPF3 (CR16, corticosteroids and regional expression-16). WIPs share a specific proline rich sequence that interacts with the WH1 domain of WASP and N-WASP (WASL). WIPs form heterocomplexes with WASPs and may contribute to the WASP protein stability (Aspenstrom 2002, Kato et al. 2002, Ho et al. 2001, Moreau et al. 2000).
SH3 domain containing adaptor proteins like GRB2 (Carlier et al. 2000), NCK (Rohatgi et al. 2001) and WISH (DIP/SPIN90) (Fukuoka et al. 2001) bind to the proline rich domain in WASPs and activate the ARP2/3 complex. By binding simultaneously to N-WASP and the ARP2/3 complex, GRB2 works synergistically with CDC42 in the activation of ARP2/3 complex-mediated actin assembly (Carlier et al. 2000).
Where:
  WIP family proteins = any of WIPF1, WIPF2, WIPF3
  SH3 domain proteins = any of GRB2-1, NCK1, NCKIPSD
  CDC42:GTP:WASP/N-WASP:WIP:SH3 proteins = complex of CDC42-GTP, WASP/N-WASP, PIP2, WIP family proteins, SH3 domain proteins
References, PMID: 11340081, 10878810, 12213210, 11829459, 11553796, 11157975, 10781580
Follows, from another pathway: CDC42:GTP binds PtdIns(4,5)P2:WASP,N-WASP (in FCGR3A-mediated phagocytosis)
Next: step 7

Step 7: Src phosphorylate WASP,N-WASP
Reaction: CDC42:GTP:WASP/N-WASP:WIP:SH3 proteins [plasma membrane] + 2 ATP [cytosol] => CDC42:GTP:p-Y-WASP/p-Y-WASL:WIP:SH3 proteins [plasma membrane] + 2 ADP [cytosol]
Enzyme or catalyst: Src-kinases [cytosol], protein tyrosine kinase activity (EC 2.7.10.2)
WASP is phosphorylated on Tyr291 (Cory et al. 2002) and N-WASP (WASL) on Tyr256 (Wu et al. 2004) by Src family of tyrosine kinases and this phosphorylation may release the autoinhibitory intramolecular interactions. The phosphorylation seems to be enhanced by the activation of CDC42. WASP phosphorylation and binding of CDC42 have a synergistic effect on the activation of the ARP2/3 complex (Takenawa & Suetsugu 2007). In N-WASP, the phosphorylation may reduce its nuclear translocation and may sustain it in its functional site in the cytoplasm (Wu et al. 2004).
Where:
  CDC42:GTP:p-Y-WASP/p-Y-WASL:WIP:SH3 proteins = complex of p-Y291-WASP/p-Y256-N-WASP, CDC42-GTP, PIP2, WIP family proteins, SH3 domain proteins
  p-Y291-WASP/p-Y256-N-WASP = any of p-Y256-WASL, p-Y291-WAS
  p-Y256-WASL: with O4'-phospho-L-tyrosine at 256
  p-Y291-WAS: with O4'-phospho-L-tyrosine at 291
  Src-kinases = any of PTK2, BTK
References, PMID: 12235133, 14676198, 17183359
Next: step 18

Step 8: RAC1 and CDC42 activate PAK1
Reaction: Active RAC1/CDC42 [plasma membrane] + PAK1 dimer [cytosol] => PAK1 [cytosol] + RAC1:GTP,CDC42:GTP:PAK1 [plasma membrane]
Negative regulators: NF2 [plasma membrane]
PAK1, a downstream effector of CDC42 and RAC1, is found localized in phagosomes. Upon activation, PAK1 phosphorylates LIMK, which directly phosphorylates and inactivates cofilin, a protein that mediates depolymerization of actin filaments. Thus, RAC and CDC42 coordinate actin dynamics by inducing actin polymerization via ARP2/3 on one hand, and inhibiting actin depolyerization via LIMK and cofilin on the other (Garcia-Garcia & Rosales 2002).
PAK1 exists as homodimer in a trans-inhibited conformation. The kinase inhibitory (KI) domain of one PAK1 molecule binds to the C-terminal catalytic domain of the other and inhibits catalytic activity. GTPases RAC1/CDC42 bind the GBD domain of PAK1 thereby altering the conformation of the KI domain, relieving inhibition of its catalytic domain, and allowing PAK1 autophosphorylation that is required for full kinase activity (Parrini et al. 2002, Zhao & Manser 2005).
Where:
  Active RAC1/CDC42 = any of CDC42-GTP, RAC1:GTP
  PAK1 dimer = complex of 2 PAK1
  RAC1:GTP,CDC42:GTP:PAK1 = complex of Active RAC1/CDC42, PAK1
References, PMID: 10496324, 12488490, 12189515, 15548136, 11804587, 9705280
Leads on, in another pathway, to: Autophosphorylation of PAK1,2,3 (in MAPK6/MAPK4 signaling)

Step 9: Autophosphorylation of PAK1
Reaction: RAC1:GTP,CDC42:GTP:PAK1 [plasma membrane] + 2 ATP [cytosol] => Active RAC1/CDC42 [plasma membrane] + 2 ADP [cytosol] + p-S144,T423-PAK1 [cytosol]
Enzyme or catalyst: PAK1 [cytosol], protein serine/threonine kinase activity (EC 2.7.11.-)
PAK1 needs autophosphorylation for complete activation. PAK1 is autophosphorylated at several sites, but S144 flanking the kinase inhibitor region and T423 within the catalytic domain are the two conserved sites that regulate the catalytic activity (Chong et al. 2001, Parrini et al. 2001).
Where:
  p-S144,T423-PAK1: with O-phospho-L-serine at 144, O-phospho-L-threonine at 423
References, PMID: 11278486, 11804587
Leads on, in another pathway, to: FLNA binds PAK1 (in RHO GTPases activate PAKs); PAK1 or PAK2 phosphorylates MYLK (in RHO GTPases activate PAKs); PAK1 phosphorylates myosin phosphatase (in RHO GTPases activate PAKs)

Step 10: PAK1 phosphorylates LIMK1
Reaction: LIMK1 + ATP => ADP + p-T508-LIMK1
Location: cytosol
Enzyme or catalyst: p-S144,T423-PAK1, protein serine/threonine kinase activity (EC 2.7.11.-)
LIM kinases are serine protein kinases with a unique combination of two N-terminal LIM motifs, a central PDZ domain, and a C-terminal protein kinase domain. LIMK1 is one of the downstream targets of PAK1 and is activated through phosphorylation by PAK1 on T508 within its activation loop (Edwards et al. 1999, Aizawa et al. 2001). LIM-kinase is responsible for the tight regulation of the activity of cofilin (a protein that depolymerizes actin filaments) and thus maintains the balance between actin assembly and disassembly. Phosphorylated cofilin is inactive, resulting in stabilization of the actin cytoskeleton.
Where:
  p-T508-LIMK1: with O-phospho-L-threonine at 508
References, PMID: 10559936, 11276226
Follows, from another pathway: Autophosphorylation of PAK1,2,3 (in MAPK6/MAPK4 signaling)

Step 11: Dimerization of LIMK1 by Hsp90
Reaction: HSP90AA1,HSP90AB1 + 2 p-T508-LIMK1 => pLIMK dimer:HSP-90
Location: cytosol
After phosphorylation on Thr 508, LIMK undergoes homodimerization. Homodimer formation is promoted by the binding of heat shock protein 90 (Hsp90) to a short sequence in the kinase domain of LIMKs. LIMKs are further phosphorylated after homodimer formation and transphosphorylation of the kinase domain.
Where:
  HSP90AA1,HSP90AB1 = any of HSP90AA1(2-732), HSP90AB1(2-724)
  pLIMK dimer:HSP-90 = complex of HSP90AA1,HSP90AB1, 2 p-T508-LIMK1
References, PMID: 17188549, 16641196
Follows, from another pathway: Phosphorylation of LIMK-1 by PAK (in Sema3A PAK dependent Axon repulsion)

Step 12: Transphosphorylation of pLIMK1
Reaction: pLIMK dimer:HSP-90 + ATP => HSP90AA1,HSP90AB1 + ADP + Active LIMK1
Location: cytosol
Enzyme or catalyst: pLIMK dimer:HSP-90, protein serine/threonine kinase activity (active unit: p-T508-LIMK1) (EC 2.7.11.-)
Binding of Hsp90 to the LIMK proteins protects them from degradation and promotes their dimer formation and transphosphorylation. It is estimated that LIMK1 contains at least 5 phospho-amino acids primarily phospho-serines, in its kinase domain. The positions of these serine residues are not known. Transphosphorylation of these serine residues in LIMK1 increases its stability.
Where:
  Active LIMK1 = complex of 2 p-S,T508-LIMK1
  p-S,T508-LIMK1: with O-phospho-L-threonine at 508, O-phospho-L-serine
References, PMID: 7848918, 17188549, 16641196

Step 13: Phosphorylation of cofilin by LIMK-1
Reaction: CFL1 + Active LIMK1 + ATP => ADP + pCofilin: Active LIMK-1
Location: cytosol
Enzyme or catalyst: Active LIMK1, protein serine/threonine kinase activity (EC 2.7.11.-)
The EPHB2-FAK pathway partially promotes dendritic spine stability through LIMK-mediated cofilin (CFL1) phosphorylation (Shi et al. 2009). CFL1 is a member of the ADF (actin-depolymerizing factor) protein family that is involved in regulating actin dynamics in the growth cone. It binds to actin in a one-to-one molar ratio, and stimulates both the severing of actin filaments and depolymerization of actin subunits from the actin filament end. Activated LIMK phosphorylates CFL1 on the conserved serine 3 residue located near the actin-binding site. After phosphorylation, CFL1 is inactive, loses its affinity for actin and dissociates from G-actin monomers. Once freed, ADP-actin monomers can exchange ADP with cytoplasmic ATP, ready for reincorporation at the barbed end of a growing filament (Gungabissoon & Bamburg 2003).
Where:
  pCofilin: Active LIMK-1 = complex of Active LIMK1, p-S3-CFL1
  p-S3-CFL1: with O-phospho-L-serine at 3
References, PMID: 12593985, 12642619

Step 14: Recruitment of CRKII:DOCK180:ELMO complex to FCGR
Reaction: CRK:DOCK180:ELMO1,ELMO2 [cytosol] + clustered IgG-Ag:p-FCGRs:p-6Y-SYK [plasma membrane] => CRKII:DOCK180:ELMO complex recruited to phagocytic cup [plasma membrane]
Macrophages lacking all the three isoforms of VAV did not affect FCGR-mediated phagocytosis suggesting that RAC1 is regulated by GEFs other than VAV downstream of the FCGR (Hall et al 2006). DOCK180, a member of GEFs, is found to be involved in the activation of RAC1. DOCK180 associates with the adaptor protein CRKII and the complex is found to accumulate at the phagocytic cup. DOCK180 is recruited to the sites of phagocytosis by binding to SH3 domain of CRKII through its proline-rich motif (Hasegawa et al 1996). CRKII is likely recruited to the activated FCGR complex by binding phosphorylated ITAM tyrosines on the receptor or through other phosphotyrosines on ancillary proteins that are recruited to the receptor complex (Lee et al 2007). Unlike the usual GEFs, DOCK180 does not contain the conserved Dbl homology (DH) domain. Instead, it has a DHR-2 or DOCKER domain capable of loading RAC with GTP (Brugnera et al 2002). Binding of DOCK180 to RAC alone is insufficient for GTP loading, and a DOCK180-ELMO interaction is required. ELMO1, as well as ELMO2, form a complex with DOCK180 and they function together as a bipartite GEF to optimally activate RAC (Gumienny et al 2001, Brugnera et al 2002).
Where:
  CRK:DOCK180:ELMO1,ELMO2 = complex of ELMO1,ELMO2, DOCK1, CRK
  ELMO1,ELMO2 = any of ELMO1, ELMO2
  CRKII:DOCK180:ELMO complex recruited to phagocytic cup = complex of CRK:DOCK180:ELMO1,ELMO2, clustered IgG-Ag:p-FCGRs:p-6Y-SYK
References, PMID: 17308335, 11595183, 8657152, 16472672, 12134158
Leads on, in another pathway, to: DOCK180 exchanges GTP for GDP on RAC1:GDP (in FCGR3A-mediated phagocytosis)

Step 15: Activation of RAC1 by CRKII:DOCK180:ELMO
Reaction: GTP [cytosol] + RAC1:GDP [plasma membrane] => RAC1:GTP [plasma membrane] + GDP [cytosol]
Enzyme or catalyst: CRKII:DOCK180:ELMO complex recruited to phagocytic cup [plasma membrane], guanyl-nucleotide exchange factor activity (active unit: CRK:DOCK180:ELMO1,ELMO2)
RAC1 is activated from inactive GDP-bound state to active GTP-bound form by the GEF activity of DOCK180:ELMO complex.
References, PMID: 17308335

Step 16: RAC1:GTP and PIP3 bind WAVE Regulatory Complex (WRC)
Reaction: PIP3 [plasma membrane] + WRC [cytosol] + RAC1:GTP [plasma membrane] + BAIAP2 [cytosol] => WRC:IRSp53/58:RAC1:GTP:PIP3 [plasma membrane]
WASP family verprolin-homologous proteins (WAVEs) function downstream of RAC1 and are involved in activation of the ARP2/3 complex. The resulting actin polymerization mediates the projection of the plasma membrane in lamellipodia and membrane ruffles. WAVEs exist as a pentameric hetero-complex called WAVE Regulatory Complex (WRC). The WRC consists of a WAVE family protein (WASF1, WASF2 or WASF3 - commonly known as WAVE1, WAVE2 or WAVE3), ABI (Abelson-interacting protein), NCKAP1 (NAP1, p125NAP1), CYFIP1 (SRA1) or the closely related CYFIP2 (PIR121), and BRK1 (HSPC300, BRICK). Of the three structurally conserved WAVEs in mammals, the importance of WAVE2 in activation of the ARP2/3 complex and the consequent formation of branched actin filaments is best established. WAVEs in the WRC are intrinsically inactive and are stimulated by RAC1 GTPase and phosphatidylinositols (PIP3). The C-terminal VCA domain of WAVE2 (and likely WAVE1 and WAVE3) which can bind both the ARP2/3 complex and actin monomers (G-actin) is masked in the inactive state. After PIP3 binds to the polybasic region of WAVE2 (and likely WAVE1 and WAVE3) and RAC1:GTP binds to the CYFIP1 (or CYFIP2) subunit of the WRC, allosteric changes most likely occur which allow WAVEs to interact with the ARP2/3 complex. The interactions between WAVEs and RAC1 are indirect. BAIAP2/IRSp53, an insulin receptor substrate, acts as a linker, binding both activated RAC1 and the proline-rich region of WAVE2 (and likely WAVE1 and WAVE3) and forming a trimolecular complex. CYFIP1 (or CYFIP2) in the WAVE regulatory complex binds directly to RAC1:GTP and links it to WAVE2 (and likely WAVE1 and WAVE3) (Derivery et al. 2009, Yamazaki et al. 2006, Takenawa & Suetsugu 2007, Chen et al. 2010, Pollard 2007, Lebensohn & Kirschner 2009).
Where:
  WRC = complex of BRK1, NCKAP1, ABI, CYFIP1,CYFIP2, NCKAP1L, WAVEs
  ABI = any of ABI1, ABI2
  CYFIP1,CYFIP2 = any of CYFIP1, CYFIP2
  WAVEs = any of WASF2, WASF1, WASF3
  WRC:IRSp53/58:RAC1:GTP:PIP3 = complex of PIP3, WRC, RAC1:GTP, BAIAP2
References, PMID: 19206172, 17164293, 16702231, 19917258, 21107423, 9843499, 17477841, 17183359
Follows, from another pathway: p-VAV1,2,3 exchanges GTP for GDP on RAC1:GDP (in FCGR3A-mediated phagocytosis); DOCK180 exchanges GTP for GDP on RAC1:GDP (in FCGR3A-mediated phagocytosis); DOCK180:ELMO exchanges GTP for GDP, activating RAC1 (in VEGFA-VEGFR2 Pathway); VEGFA dimer:p-6Y-VEGFR2 dimer:PI3K phosphorylates PIP2 to PIP3 (in VEGFA-VEGFR2 Pathway); VAV exchanges GTP for GDP on RAC1, activating it (in VEGFA-VEGFR2 Pathway); Activation of RAC1 by the PXN:CRK complex (in PTK6 Regulates RHO GTPases, RAS GTPase and MAP kinases)
Next: step 17

Step 17: ABL phosphorylates WAVEs
Reaction: WRC:IRSp53/58:RAC1:GTP:PIP3 [plasma membrane] + 3 ATP [cytosol] => 3 ADP [cytosol] + p-Y-WRC:IRSp53/58:RAC1:GTP:PIP3 [plasma membrane]
Enzyme or catalyst: ABL1 [cytosol], protein tyrosine kinase activity (EC 2.7.10.2)
Abelson interactor-1 (ABL) tyrosine kinase phosphorylates the strictly conserved tyrosine 150 in WAVE2 (Y151 in WAVE1 and WAVE3) (Leng et al. 2003, Chen et al. 2010).
Where:
  p-Y-WRC:IRSp53/58:RAC1:GTP:PIP3 = complex of PIP3, p-Y-WRC, RAC1:GTP, BAIAP2
  p-Y-WRC = complex of BRK1, p-Y-WAVE, NCKAP1, ABI, CYFIP1,CYFIP2, NCKAP1L
  p-Y-WAVE = any of p-Y150-WASF2, p-Y151-WASF1, p-Y151-WASF3
  p-Y150-WASF2: with O4'-phospho-L-tyrosine at 150
  p-Y151-WASF1: with O4'-phospho-L-tyrosine at 151
  p-Y151-WASF3: with O4'-phospho-L-tyrosine at 151
References, PMID: 21107423, 15657136
Next: step 18, step 24

Step 18: WASPs or WAVEs activate the ARP2/3 complex
Reaction: ARP2/3 complex (ATP bound) + G-actin + WAVE2, WASP, N-WASP => WAVE2, WASP, N-WASP:ARP2/3 complex:G-actin
Location: cytosol
Once WASPs (WASP and N-WASP) and WAVEs (WAVE2 and probably WAVE1 and WAVE3) are activated, their VCA region becomes available for binding to the ARP2/3 complex and actin monomer (G-actin). The actin monomer binds to the V domain and ARP2/3 complex binds to the CA domain. The simultaneous binding of G-actin and the ARP2/3 complex to the VCA region contributes to the activation of the ARP2/3-complex-mediated actin polymerization. The VCA module acts as a platform on which an actin monomer binds to the ARP2/3 complex to trigger actin polymerization (Takenawa & Suetsugu 2007).
Where:
  ARP2/3 complex (ATP bound) = complex of ARPC3, ARPC1A, ARPC2, ARP2:ATP, ARPC5, ARP3:ATP, ARPC1B, ARPC4
  ARP2:ATP = complex of ACTR2, ATP
  ARP3:ATP = complex of ACTR3, ATP
  G-actin = complex of actin, ATP
  actin = any of ACTB, ACTG1
  WAVE2, WASP, N-WASP = any of CDC42:GTP:p-Y-WASP/p-Y-WASL:WIP:SH3 proteins, p-Y,S,T-WRC:IRSp53/58:RAC1:GTP:PIP3, p-Y-WRC:IRSp53/58:RAC1:GTP:PIP3
  p-Y,S,T-WRC:IRSp53/58:RAC1:GTP:PIP3 = complex of PIP3, RAC1:GTP, BAIAP2, p-Y,S,T-WRC
  p-Y,S,T-WRC = complex of BRK1, p-ABI, p-Y,S,T-WAVE, NCKAP1, CYFIP1,CYFIP2, NCKAP1L
  p-ABI = any of p-5S-ABI1, p-ABI2
  p-5S-ABI1: with O-phospho-L-serine at 183, O-phospho-L-serine at 216, O-phospho-L-serine at 225, O-phospho-L-serine at 392, O-phospho-L-serine at 410
  p-ABI2: with O-phospho-L-serine at 183, O-phospho-L-serine at 216, O-phospho-L-serine at 227, O-phospho-L-serine at 416
  p-Y,S,T-WAVE = any of p-Y150,S343,T346-WASF2, p-Y151,S,T-WASF1, p-Y151,S,T-WASF3
  p-Y150,S343,T346-WASF2: with O-phospho-L-serine at 343, O-phospho-L-threonine at 346, O4'-phospho-L-tyrosine at 150
  p-Y151,S,T-WASF1: with O4'-phospho-L-tyrosine at 151, O-phospho-L-serine, O-phospho-L-threonine
  p-Y151,S,T-WASF3: with O4'-phospho-L-tyrosine at 151, O-phospho-L-serine, O-phospho-L-threonine
  WAVE2, WASP, N-WASP:ARP2/3 complex:G-actin = complex of ARP2/3 complex (ATP bound), G-actin, WAVE2, WASP, N-WASP
References, PMID: 11747816, 17183359, 11329366
Follows, from another pathway: NCK recruits WASP (in Generation of second messenger molecules)
Next: step 19

Step 19: (WASPs, WAVE):G-actin:ARP2/3 binds F-actin
Reaction: F-actin + WAVE2, WASP, N-WASP:ARP2/3 complex:G-actin => Mother filament:branching complex
Location: cytosol
Once activated, the ARP2/3 complex nucleates new actin filaments that extend from the sides of pre-existing mother actin filaments at a 70-degree angle to form Y-branched networks (Firat-Karalar & Welch 2010). These branched actin filaments push the cell membrane forward to form a pseudopod. The ARP2/3 complex is composed of two Arps (actin-related proteins), ARP2 and ARP3, and five unique proteins ARPC1, ARPC2, ARPC3, ARPC4 and ARPC5 (Gournier et al. 2001). Both ARP2 and ARP3 subunits bind ATP. There are two proposed models to explain the process of actin nucleation by ARP2/3 complex: the barbed-end branching model and the dendritic nucleation/side branching model (Le Clainche & Carlier 2008).
In barbed-end branching model, the branching/ternary complex (G-actin-WASP/WAVE-Arp2/3 complex) binds to the barbed end of the mother filament. G-actin bound to VCA domain or one of the Arp subunits incorporates into the mother filament at the barbed end, thus positioning ARP2/3 complex to initiate the daughter branch on the side of the mother filament. ARP2/3 nucleates the formation of new actin filament branches, which elongate at the barbed ends (Le Clainche & Carlier 2008, Pantaloni et al 2000, Le Clainche et al. 2003, Egile et al. 2005). In side branching model, the branching complex binds to the side of the mother actin filament mimicking an actin nucleus and initiates a lateral branch (Le Clainche & Carlier 2008, Amann & Pollard 2001).
Where:
  Mother filament:branching complex = complex of F-actin, WAVE2, WASP, N-WASP:ARP2/3 complex:G-actin
References, PMID: 15040784, 16262445, 21093244, 10878802, 10801131, 12743368, 11231582, 9600938, 11741539, 17477841, 18391171
Next: step 20

Step 20: Detachment of WASP/WAVE
Reaction: Mother filament:branching complex => Mother filament:ARP2/3:actin:ADP + WAVE2, WASP, N-WASP
Location: cytosol
After incorporation at the branch, the actin bound to VCA domain of WASP/WAVE undergoes ATP hydrolysis and this destabilizes its interaction with WASP/WAVE. This dissociates the branched junction from the membrane-bound WASP/WAVE (Kovar 2006).
Where:
  Mother filament:ARP2/3:actin:ADP = complex of F-actin, ARP2/3 complex (ATP bound), Actin:ADP
  Actin:ADP = complex of ADP, actin
References, PMID: 16880808, 12743368
Next: step 21

Step 21: Branching and elongation of mother and daughter filaments
Reaction: Mother filament:ARP2/3:actin:ADP + 3 G-actin => Mother filament:branching complex:daughter filament
Location: cytosol
ATP bound G-actin monomers are added to the fast growing barbed ends of both mother and daughter filaments. The polymerization of these filaments drives membrane protrusion. In the process of phagocytosis, pseudopodia extend around the antibody-bound particle to form the phagocytic cup. This elongation continues until the filament reaches steady state equilibrium with free G-actin monomers (Millard et al. 2004, Le Clainche et al. 2008).
Where:
  Mother filament:branching complex:daughter filament = complex of 2 F-actin, ARP2/3 complex (ATP bound)
References, PMID: 15040784, 18391171
Next: step 22

Step 22: Extension of pseudopodia by myosin-X in a PI3K dependent manner
Reaction: PI(3,4)P2 [plasma membrane] + Mother filament:branching complex:daughter filament [cytosol] + ATP [cytosol] + Myosin-X dimer [cytosol] => Actin filament bound Myosin-X [plasma membrane] + Pi [cytosol]
Enzyme or catalyst: Myosin-X dimer [cytosol], cytoskeletal motor activity
Myosin-X (Myosin 10) is one of the downstream effectors of PI3K in FCGR-phagocytosis and is involved in pseudopod extension and closure of phagocytic cups. It is recruited to the forming phagosome by binding, through its second PH domain to membrane PIP3, a major product of PI3-kinase (Cox et al. 2002). Myosin-X may act as a motor to transport membrane cargo molecules to the forming pseudopods, influencing actin dynamics. It is not understood with certainty how myosin X contributes to the mechanism of pseudopod extension. It selectively binds to actin bundle such that each head may bind, in an ATP-sensitive manner, to two adjacent actin filaments within the actin bundle. Myosin X hydrolyze ATP and converts this chemical energy to mechanical energy moving toward the plus end/barbed end of the actin filament facing towards the tip of the growing pseudopods (Araki 2006, Chavrier 2003, Watanabe et al 2010).
Where:
  PI(3,4)P2 = 1-phosphatidyl-1D-myo-inositol 3,4-bisphosphate
  Myosin-X dimer = complex of 2 MYO10
  Actin filament bound Myosin-X = complex of PI(3,4)P2, ADP, Mother filament:branching complex:daughter filament, Myosin-X dimer
References, PMID: 12055636, 16368530, 12105426, 20392702
Follows, from another pathway: PI3K phosphorylates PIP2 to PIP3 (in Role of phospholipids in phagocytosis)
Leads on, in another pathway, to: IgG:Leishmania surface:FCGR3A translocates from plasma membrane to the parasitophorous vacuole (in FCGR3A-mediated phagocytosis)

Step 23: Role of myosins in phagosome formation
Reaction: clustered IgG-Ag:p-FCGRs [plasma membrane] + Mother filament:branching complex:daughter filament [cytosol] + Myosin [cytosol] + ATP [cytosol] => Myosin-Actin filaments [cytosol] + clustered IgG-Ag:p-FCGRs [phagocytic cup] + Pi [cytosol]
In addition to the membrane remodeling for pseudopod extension, particle internalization requires a contractility force pulling the forming phagosome into the cytoplasm. Myosin motor proteins are the actin-binding proteins, with ATPase activity move along actin fibers, and produce the driving force for phagosome formation and transport. Several myosin motors including myosins IC, II, V, IXb are involved in FCGR-mediated phagocytosis as force generators and actin-based transport motors (Swanson et al. 1999). Nonmuscle myosin II, is a motor protein known to generate intracellular contractile forces and tension by associating with F-actin. It has been observed to localize around forming phagosomes and suggested a role in phagocytic-cup squeezing during FCGR-mediated phagocytosis. Each myosin II motor protein exists as a complex consisting of two copies each of myosin II heavy chain (MHC), essential light chains (ELC), and myosin regulatory light chain (MRLC). Selective inhibition of myosin II by ML-7, a myosin light-chain kinase (MLCK) inhibitor, prevents phagocytic cup closure, but not pseudopod extension for the formation of phagocytic cups in FCGR-mediated phagocytosis (Grooves et al. 2008, Araki 2006). Tight ring of actin filaments within the elongating pseudopodia squeezes the deformable particles. In the classical zipper model for phagocytosis, the pseudopod extends over the IgG-coated particles, in which FCGRs in the phagocyte plasma membrane interact sequentially with Fc portions of IgG molecules zippering the membrane along the particle. This sequential IgG-FCGR binding might not occur by itself, but requires forced zipper closure, where myosin-II contractile activity may promote the binding between the FCGR and its ligands, to facilitate the efficient extension and subsequent closure of phagocytic cups (Araki 2006, ). Myosin IC mediates the purse-string-like contraction that closes phagosomes. Myosin-V has been implicated in membrane trafficking events (Swanson et al. 1999).
Where:
  Myosin = any of MYH2, MYO1C, MYO9B, MYH9, MYO5A
  Myosin-Actin filaments = complex of ADP, Mother filament:branching complex:daughter filament, Myosin
References, PMID: 15466916, 18322649, 16368530, 9885284, 11854399

Step 24: p-ERK phosphorylates WAVEs and ABI
Reaction: p-Y-WRC:IRSp53/58:RAC1:GTP:PIP3 [plasma membrane] + 8 ATP [cytosol] => 8 ADP [cytosol] + p-Y,S,T-WRC:IRSp53/58:RAC1:GTP:PIP3 [cytosol]
Enzyme or catalyst: p-ERK dimer [cytosol], protein serine/threonine kinase activity (EC 2.7.11.-)
The ARP2/3 complex shows higher affinity for the phosphorylated VCA domain of WAVE2 than for the unphosphorylated VCA domain. WAVE proteins can be phosphorylated by various kinases. Active ERK (Mitogen activated protein kinase 3) phosphorylates the WAVE regulatory complex (WRC) on multiple serine/threonine sites within the proline-rich domains (PRDs) of WAVE2 and ABI1. Phosphorylation of the PRDs would disrupt their interaction with SH3 and PLP binding domains, potentially altering WRC activation. ERK phosphorylates both S343 and T346 in WAVE2 and S183, S216, S225, S392, and S410 in ABI1. Cumulatively, the phosphorylation of both WAVE2 and ABI in the WAVE regulatory complex (WRC) contributes to the RAC-induced WRC conformational change that exposes the VCA domain, leading to binding and activation of ARP2/3 (Mendoza et al. 2011, Nakanishi et al. 2007). ERK phosphorylation sites in WAVE2 are not strictly conserved in WAVE1 and WAVE3 but, based on the amino acid sequence, other potential ERK phosphorylation sites exist.
Where:
  p-ERK dimer = any of phospho-ERK-1 dimer, p-T185,Y187 MAPK1 dimer
  phospho-ERK-1 dimer = complex of 2 p-T202,Y204-MAPK3
  p-T202,Y204-MAPK3: with O-phospho-L-threonine at 202, O4'-phospho-L-tyrosine at 204
  p-T185,Y187 MAPK1 dimer = complex of 2 p-T185,Y187-MAPK1
  p-T185,Y187-MAPK1: with O-phospho-L-threonine at 185, O4'-phospho-L-tyrosine at 187
References, PMID: 21419341, 17202194, 21107423, 15657136

Participating genes (140): ABI1, ABI2, ABL1, ACTB, ACTG1, ACTR2, ACTR3, ARPC1A, ARPC1B, ARPC2, ARPC3, ARPC4, ARPC5, BAIAP2, BRK1, BTK, CD247, CD3G, CDC42, CFL1, CRK, CYFIP1, CYFIP2, DOCK1, ELMO1, ELMO2, FCGR1A, FCGR2A, FCGR3A, GRB2, HSP90AA1, HSP90AB1, IGHG1, IGHG2, IGHG3, IGHG4, IGHV, IGHV1-2, IGHV1-46, IGHV1-69, IGHV2-5, IGHV2-70, IGHV3-11, IGHV3-13, IGHV3-23, IGHV3-30, IGHV3-33, IGHV3-48, IGHV3-53, IGHV3-7, IGHV3-9, IGHV4-34, IGHV4-39, IGHV4-59, IGHV7-81, IGKC, IGKV1-12, IGKV1-16, IGKV1-17, IGKV1-5, IGKV1D-12, IGKV1D-16, IGKV1D-33, IGKV1D-39, IGKV2-29, IGKV2-30, IGKV2D-28, IGKV2D-30, IGKV2D-40, IGKV3-11, IGKV3-15, IGKV3-20, IGKV3D-20, IGKV4-1, IGKV5-2, IGLC1, IGLC2, IGLC3, IGLC6, IGLC7, IGLV, IGLV1-36, IGLV1-40, IGLV1-44, IGLV1-47, IGLV1-51, IGLV10-54, IGLV11-55, IGLV2-11, IGLV2-14, IGLV2-18, IGLV2-23, IGLV2-33, IGLV2-8, IGLV3-1, IGLV3-12, IGLV3-16, IGLV3-19, IGLV3-21, IGLV3-22, IGLV3-25, IGLV3-27, IGLV4-3, IGLV4-60, IGLV4-69, IGLV5-37, IGLV5-45, IGLV6-57, IGLV7-43, IGLV7-46, IGLV8-61, LIMK1, MAPK1, MAPK3, MYH2, MYH9, MYO10, MYO1C, MYO5A, MYO9B, NCK1, NCKAP1, NCKAP1L, NCKIPSD, NF2, PAK1, PTK2, RAC1, SYK, VAV1, VAV2, VAV3, WAS, WASF1, WASF2, WASF3, WASL, WIPF1, WIPF2, WIPF3